Pathway figure: Purine metabolism
Paper: Hypoxanthine-guanine phosophoribosyltransferase (HPRT) deficiency: Lesch-Nyhan syndrome. Rosa J Torres, et al. Orphanet J Rare Dis. 2007;2:48-48. PMC2234399, F1

Caption: Purine metabolism. The metabolic scheme shows the first and rate-limiting step of de novo purine synthesis mediated by the enzyme 5'-phosphoribosyl-1-pyrophosphate (PRPP) amidotransferase, and the salvage pathway mediated by hypoxanthine phosphorybosyltransferase (HPRT) and adenine phosphorybosyltransferase (APRT). The de novo synthesis occurs through a multi-step process and requires the contribution of four aminoacids, one PRPP, two folates and three ATP to synthesize an inosine monophosphate (IMP) molecule. HPRT catalyzes the salvage synthesis of inosine monophosphate (IMP) and guanosine monophosphate (GMP) from the purine bases hypoxanthine and guanine respectively, utilizing PRPP as a co-substrate. The HPRT defect results in the accumulation of its substrates, hypoxanthine and guanine, which are converted into uric acid by means of xanthine oxidase. Elevated APRT activity may also contribute to purine overproduction.
